JAG2
Type: protein
Organism: Homo sapiens
Identifier: Q9Y219
Protein name: Protein jagged-2

Targets:
1. JAG2 up-regulates JAG1 (indirect). PMID 9315665
2. JAG2 up-regulates NOTCH (protein family) by binding. PMID 10958687
3. JAG2 up-regulates NOTCH1 by binding. PMID 9315665
4. JAG2 up-regulates NOTCH2 by binding. PMID 10958687
5. JAG2 up-regulates NOTCH3 by binding. PMID 11006133